MNXR194374: reaction in the MetaNetX namespace

Reaction: UDP + trilobatin + H(+) = UDP-alpha-D-glucose + phloretin
Mass and charge balanced.
Compounds:
- UDP (MNXM1102128; chebi:58223), C9H11N2O12P2, charge -3, SMILES O=C1C=CN([C@@H]2O[C@H](COP(=O)([O-])OP(=O)([O-])[O-])[C@@H](O)[C@H]2O)C(=O)N1
- trilobatin (MNXM1112474; chebi:145829), C21H24O10, charge 0, SMILES O=C(CCC1=CC=C(O)C=C1)C1=C(O)C=C(O[C@@H]2O[C@H](CO)[C@@H](O)[C@H](O)[C@H]2O)C=C1O
- H(+) (MNXM1; mnx:PROTON), H, charge 1, SMILES [H+]
- UDP-alpha-D-glucose (MNXM1364019; chebi:58885), C15H22N2O17P2, charge -2, SMILES O=C1C=CN([C@@H]2O[C@H](COP(=O)([O-])OP(=O)([O-])O[C@H]3O[C@H](CO)[C@@H](O)[C@H](O)[C@H]3O)[C@@H](O)[C@H]2O)C(=O)N1
- phloretin (MNXM3336; chebi:17276), C15H14O5, charge 0, SMILES O=C(CCC1=CC=C(O)C=C1)C1=C(O)C=C(O)C=C1O

The same reaction in each source database:
- Rhea 65148: phloretin + UDP-alpha-D-glucose = trilobatin + UDP + H(+)
